PTH2R-SCTR complex
Homo sapiens, CORUM

Functions: G protein-coupled receptor signaling pathway
Cell line: COS cells
Purification: bioluminescence resonance energy transfer
Reference: PMID 18401761

Subunits (2):
- PTH2R (parathyroid hormone 2 receptor): Parathyroid hormone 2 receptor
- SCTR (secretin receptor): Secretin receptor
